Relations of Homo sapiens PNKP in PhosphoSitePlus, through Pathway Commons

PNKP has its phosphorylation controlled by ATM [PMID 17525332, 18077418, 20058876, 20164059, 20363803, 20686112 and 11 more]; PRKDC [PMID 17525332, 18077418, 20058876, 20164059, 20363803, 20686112 and 11 more].